Organism: Parasynechococcus marenigrum (strain WH8102)

Member: 7-cyano-7-deazaguanine synthase, gene queC (SYNW2431), UniProt Q7U3K1, EC 6.3.4.20
  7-carboxy-7-carbaguanine + NH4(+) + 2 ATP => 7-cyano-7-carbaguanine + 2 AMP + 2 diphosphate + 2 H(+) [RHEA:27982]
  7-carboxy-7-carbaguanine + ATP + H(+) => 7-carboxyadenylyl-7-carbaguanine + diphosphate [RHEA:85175]
  7-carboxyadenylyl-7-carbaguanine + NH4(+) => 7-amido-7-carbaguanine + AMP + 2 H(+) [RHEA:85179]
  7-amido-7-carbaguanine + ATP => 7-iminomethyladenylyl-7-carbaguanine + diphosphate [RHEA:85183]
  7-iminomethyladenylyl-7-carbaguanine => 7-cyano-7-carbaguanine + AMP + H(+) [RHEA:85187]
  Cofactors: Zn(2+)
  Function: Catalyzes the ATP-dependent conversion of 7-carboxy-7-deazaguanine (CDG) to 7-cyano-7-deazaguanine (preQ(0)).
  Evidence for the pathway: by sequence model

Pathway: 7-cyano-7-deazaguanine biosynthesis (purine metabolism) in Parasynechococcus marenigrum (strain WH8102).
